steroid C-25 hydroxylase
Rhea reaction RHEA:66540

Enzyme classification: EC 1.17.99.10, steroid C-25 hydroxylase
Equation: 7-dehydrocholesterol + A + H2O = cholesta-5,7-dien-3beta,25-diol + AH2
Left side:
- 7-dehydrocholesterol [cholesta-5,7-dien-3β-ol]: CHEBI:17759; formula C27H44O, charge 0; SMILES CC(C)CCC[C@@H](C)[C@H]1CC[C@H]2C3=CC=C4C[C@@H](O)CC[C@]4(C)[C@H]3CC[C@]12C
- A [hydrogen acceptor]: CHEBI:13193; formula R, charge 0; SMILES *
- H2O [water]: CHEBI:15377; formula H2O, charge 0; SMILES O
Right side:
- cholesta-5,7-dien-3beta,25-diol [cholesta-5,7-dien-3β,25-diol]: CHEBI:137057; formula C27H44O2, charge 0; SMILES C[C@H](CCCC(C)(C)O)[C@H]1CC[C@H]2C3=CC=C4C[C@@H](O)CC[C@]4(C)[C@H]3CC[C@]12C
- AH2 [hydrogen donor]: CHEBI:17499; formula H2R, charge 0; SMILES [H]*[H]
Reaction SMILES (left to right): [H][C@@]12CC[C@]([H])([C@H](C)CCCC(C)C)[C@@]1(C)CC[C@@]1([H])/C2=C\C=C2\C[C@@H](O)CC[C@@]21C.*.[H]O[H]>>[H][C@@]12CC[C@]([H])([C@H](C)CCCC(C)(C)O)[C@@]1(C)CC[C@@]1([H])/C2=C\C=C2\C[C@@H](O)CC[C@@]21C.[H]*[H]
Status: approved, chemically balanced.

Literature: PMID:28482186, PMID:29921665, PMID:27726023
